MNXR136107: Ceramide-2' synthase (24C)

Reaction: H(+) + N-tetracosanoylsphinganine + O2 + NADPH = NADP(+) + Cer(d18:0/h24:0) + H2O
Mass and charge balanced.
Compounds:
- H(+) (MNXM1; mnx:PROTON), H, charge 1, SMILES [H+]
- N-tetracosanoylsphinganine (MNXM64020; chebi:52961), C42H85NO3, charge 0, SMILES CCCCCCCCCCCCCCCCCCCCCCCC(=O)N[C@@H](CO)[C@H](O)CCCCCCCCCCCCCCC
- O2 (MNXM735438; chebi:15379), O2, charge 0, SMILES O=O
- NADPH (MNXM738702; chebi:57783), C21H26N7O17P3, charge -4, SMILES NC(=O)C1=CN([C@@H]2O[C@H](COP(=O)([O-])OP(=O)([O-])OC[C@H]3O[C@@H](N4C=NC5=C4N=CN=C5N)[C@H](OP(=O)([O-])[O-])[C@@H]3O)[C@@H](O)[C@H]2O)C=CC1
- NADP(+) (MNXM5; chebi:58349), C21H25N7O17P3, charge -3, SMILES NC(=O)C1=CC=C[N+]([C@@H]2O[C@H](COP(=O)([O-])OP(=O)([O-])OC[C@H]3O[C@@H](N4C=NC5=C4N=CN=C5N)[C@H](OP(=O)([O-])[O-])[C@@H]3O)[C@@H](O)[C@H]2O)=C1
- Cer(d18:0/h24:0) (MNXM93245; chebi:188236), C42H85NO4, charge 0, SMILES CCCCCCCCCCCCCCC[C@@H](O)[C@H](CO)NC(=O)CCCCCCCCCCCCCCCCCCCCCCCO
- H2O (WATER; mnx:WATER), H2O, charge 0, SMILES [H]O[H]

The same reaction in each source database:
- ModelSEED rxn09605 (Ceramide-2' synthase (24C); CERS2'24): NADPH + O2 + H+ + Ceramide-1 Sphinganine:n-C24:0) = H2O + NADP + Ceramide-2' Sphinganine:n-C24:0OH)
